Organism: Escherichia coli K-12 MG1655
General function: plasma membrane

Gene Ontology:
Function: integral component of membrane; plasma membrane

Protein: UPF0118 inner membrane protein YdiK (ydiK, b1688, UniProt P0AFS7)